A compound

Properties:
  Formula: C21H28N2OS
  Exact mass: 356.1922
  Mol weight: 356.53

Classification:
  Narcotics and psychotropics in Japan [br08308.html] > Narcotics by Cabinet Order Article 1 (163 substances)

Name of this compound: alpha-Methylthiofentanyl
KEGG compound C22789
Also called: N-{1-[1-Methyl-2-(2-thienyl)ethyl]-4-piperidyl}propionanilide

Cross-references:
  CAS: 103963-66-2
  PubChem: 497620144
